SynGO synapse annotation of Cadps
Organism: Mus musculus
Type: Gene Ontology causal activity model
Rationale: CAPS-1 mediates dense core vesicle fusion in neurons. CAPS-1 and -2 deletion reduces dense core vesicle fusion in response to electrical stimulation in neurons from hippocampal mass cultures (Fig. 3) and isolated, autaptic cultures (Fig. 4) from synapses, but also extra-synaptic sites. Live-imaging (pHluorin) experiments. 12/5/2017 Pim: -Fig.3 shows CAPS1/2 double KO animals, but in Fig.4 it is shown that in hippocampal neurons CAPS1 is specifically involved. Therefore, no IGI of CAPS1/2 is needed. -based on data on SVs CAPS1 is though to mediate one of the steps of LCDV exocytosis (docking, priming, release) and therefore the "regulates..." box was not selected.. Experimental description: M&M: CAPS-1/2 double knockout mice...
Gene products: Cadps

Annotated activities:
1. activity of Cadps [PMID 25719439]
   part of: presynaptic dense core vesicle exocytosis (occurs in hippocampal formation) [PMID 25719439]